Ortholog: ADP-ribosyltransferase 3
KEGG ortholog K00775
Symbol: ART3
EC: 2.4.2.31

Functional classification:
- KEGG Orthology (KO) > Brite Hierarchies > Protein families: signaling and cellular processes > Glycosylphosphatidylinositol (GPI)-anchored proteins
- Enzymes > 2. Transferases > 2.4  Glycosyltransferases > 2.4.2  Pentosyltransferases > 2.4.2.31  NAD+---protein-arginine ADP-ribosyltransferase
- Glycosylphosphatidylinositol (GPI)-anchored proteins > Enzymes

Genes in model organisms:
- Homo sapiens (human): ART3
- Mus musculus (house mouse): Art3
- Rattus norvegicus (rat): Art3

Cross-references:
- GO: 0106274

References:
- Shi W et al. The expression pattern of ADP-ribosyltransferase 3 in rat traumatic brain injury. J Mol Histol 43:37-47 (2012) doi:10.1007/s10735-011-9366-y
